Reaction: 5-chloro-3-methyl-cis-dienelactone (MNXM1101193) = 3-methyl-cis-dienelactone (MNXM14585) + H(+) (MNXM1) + chloride (MNXM735978)
Mass and charge balanced.
Compounds:
- 5-chloro-3-methyl-cis-dienelactone (MNXM1101193; metacycM:CPD-10645), C7H6ClO4, charge -1, SMILES CC1=CC(=O)OC1C(Cl)C(=O)[O-]
- 3-methyl-cis-dienelactone (MNXM14585; metacycM:CPD-10834), C7H5O4, charge -1, SMILES CC1=CC(=O)O/C1=C/C(=O)[O-]
- H(+) (MNXM1; mnx:PROTON), H, charge 1, SMILES [H+]
- chloride (MNXM735978; chebi:17996), Cl, charge -1, SMILES [Cl-]

The same reaction in each source database:
- MetaCyc: H+ + 3-methyl-cis-dienelactone + chloride = 5-chloro-3-methyl-cis-dienelactone
- ModelSEED: H+ + Cl- + 3-methyl-cis-dienelactone = 5-chloro-3-methyl-cis-dienelactone

Names: RXN-10088.c
EC numbers: 5.5.1; 5.5.1.-
Source identifiers: MetaCyc RXN-10088, ModelSEED rxn20847
MetaNetX MNXR189273
